Regulog: Jann_1107 - Rhodobacterales
Species: Rhodobacterales
Database: RegPrecise 3
Biological process: Sugar utilization
Regulator family: LacI
Regulator type: Transcription factor
Regulation mode: repressor
Genomes: Jannaschia sp. CCS1 (18 genes); Oceanicola granulosus HTCC2516 (10 genes)
Most common sites: GGGTGCATACGAATGCAAAA, TCTTGCAAACCTATGCAAAA, TTTTGCAATCGTATGCAGAT, TTTTGCAAACCTATGCAAAA, CCTTGCAAGCGCATGCAAGG

Regulated gene orthologs, most conserved first:
- Jann_3701 (Sugar ABC transporter, substrate-binding protein): 2 of 2 genomes (Jann_3701, OG2516_10546)
- Jann_3700 (Sugar ABC transporter, inner membrane protein): 2 of 2 genomes (Jann_3700, OG2516_10541)
- Jann_3699 (Sugar ABC transporter, inner membrane protein): 2 of 2 genomes (Jann_3699, OG2516_10536)
- PF00815 (Histidinol dehydrogenase): 2 of 2 genomes (Jann_1104, OG2516_10526)
- PF07366-3 (Protein of unknown function DUF1486): 2 of 2 genomes (Jann_1105, OG2516_10521)
- COG1028 (short-chain dehydrogenase/reductase SDR): 2 of 2 genomes (Jann_1106, OG2516_10516)
- Jann_1107 (Transcriptional regulator, LacI family): 2 of 2 genomes (Jann_1107, OG2516_10511)
- PF07366-2 (Protein of unknown function DUF1486): 2 of 2 genomes (Jann_1108, OG2516_10506)
- Jann_2640 (Sugar ABC transporter, ATP-binding protein): 2 of 2 genomes (Jann_2640, OG2516_10551)
- PF03766 (Protein of unknown function DUF1486): 2 of 2 genomes (Jann_2638, OG2516_10531)
